Organism: Escherichia coli K-12 MG1655
General function: phospholipid transport
Specific function: Actively prevents phospholipid accumulation at the cell surface. Probably maintains lipid asymmetry in the outer membrane by retrograde trafficking of phospholipids from the outer membrane to the inner membrane. May transfer phospholipid across the periplasmic space and deliver it to the MlaFEDB complex at the inner membrane.

Gene Ontology:
Function: periplasmic space; phospholipid binding; phospholipid transport

Protein: Probable phospholipid-binding protein MlaC (mlaC, b3192, UniProt P0ADV7)